Reaction: alpha-seco-amyrin (MNXM5054) = (S)-2,3-epoxysqualene (MNXM727928)
Mass and charge balanced.
Compounds:
- alpha-seco-amyrin (MNXM5054; chebi:63464), C30H50O, charge 0, SMILES CC1=CC[C@H]2C(C)(C)[C@@H](O)CC[C@]2(C)[C@H]1CCC1=C(C)CC[C@@]2(C)CC[C@@H](C)[C@H](C)[C@@H]12
- (S)-2,3-epoxysqualene (MNXM727928; chebi:15441), C30H50O, charge 0, SMILES CC(C)=CCC/C(C)=C/CC/C(C)=C/CC/C=C(\C)CC/C=C(\C)CC[C@@H]1OC1(C)C

The same reaction in each source database:
- KEGG: (S)-2,3-Epoxysqualene <=> alpha-seco-Amyrin
- MetaCyc: (3S)-2,3-epoxy-2,3-dihydrosqualene => alpha-seco-amyrin
- Rhea: (S)-2,3-epoxysqualene = alpha-seco-amyrin
- ModelSEED: Squalene 2,3-oxide = alpha-seco-Amyrin
- ModelSEED: Squalene 2,3-oxide = alpha-seco-amyrin

Names: (3S)-2,3-epoxy-2,3-dihydrosqualene mutase (cyclizing, alpha-seco-amyrin-forming); R09912; alpha-seco-amyrin synthase; RXNQT-4183.c
EC numbers: 5.4.99.52 (alpha-seco-amyrin synthase)
Source identifiers: KEGG R09912, MetaCyc RXN-12845, Rhea 31871, ModelSEED rxn16750, ModelSEED rxn37831
MetaNetX MNXR113309
